EC 1.4.1.10: glycine dehydrogenase

Reaction catalysed:
- glycine + NAD(+) + H2O = glyoxylate + NH4(+) + NADH + H(+)
Class: Oxidoreductases (EC 1.-.-.-) > Acting on the CH-NH2 group of donors (EC 1.4.-.-) > With NAD(+) or NADP(+) as acceptor (EC 1.4.1.-)
Rhea reactions: glycine + NAD(+) + H2O = glyoxylate + NH4(+) + NADH + H(+) (RHEA:15721)
